Coagulation factor IXa
KEGG compound C03259

Properties:
Sequence: (Light chain) YNSGKLEEFV QGNLERECME EKCSFEEARE VFENTERTTE FWKQYVDGDQ CESNPCLNGG SCKDDINSYE CWCPFGFEGK NCELDVTCNI KNGRCEQFCK NSADNKVVCS CTEGYRLAEN QKSCEPAVPF PCGRVSVSQT SKLTR (Heavy chain) VVGGEDAKPG QFPWQVVLNG KVDAFCGGSI VNEKWIVTAA HCVETGVKIT VVAGEHNIEE TEHTEQKRNV IRIIPHHNYN AAINKYNHDI ALLELDEPLV LNSYVTPICI ADKEYTNIFL KFGSGYVSGW GRVFHKGRSA LVLQYLRVPL VDRATCLRST KFTIYNNMFC AGFHEGGRDS CQGDSGGPHV TEVEGTSFLT GIISWGEECA MKGKYGIYTK VSRYVNWIKE KTKLT (Disulfude bridge) L132-H109
Type: Peptide
Organism: Homo sapiens

Pathways:
Complement and coagulation cascades (map04610)

Networks:
Coagulation cascade (nt06514)

Cross-references:
PubChem: 6123
